Map2k5: innate immunity interactions
Curated in InnateDB. Organism: Mus musculus.

Complex of 3 interactors (physical association). anti tag coimmunoprecipitation, kidney cell line, PMID 12813044
MAP3K3 physically interacts with Map2k5 (physical interaction). two hybrid, PMID 12813044; anti tag coimmunoprecipitation, PMID 12813044; gst pull down, PMID 12813044
Map2k5 physically interacts with Pard6a (physical interaction). two hybrid, PMID 12813044; anti tag coimmunoprecipitation, kidney cell line, PMID 12813044
Map3k2 interacts with Map2k5 (physical association). pull down, epithelial cell, embryonic kidney cell line, PMID 19903815
SQSTM1 physically interacts with Map2k5 (physical interaction). gst pull down, PMID 12813044; anti tag coimmunoprecipitation, kidney cell line, PMID 12813044
Sqstm1 interacts with Map2k5 (physical association). two hybrid, PMID 15102471; pull down, epithelial cell, embryonic kidney cell line, PMID 19903815; surface plasmon resonance, PMID 19903815